Relations of Homo sapiens PRLR in PhosphoSitePlus, through Pathway Commons

PRLR has its phosphorylation controlled by JAK2 [PMID 8188682, 9202403, 9212064, 15082796, 15541651, 16278670 and 2 more].